Organism: Bradyrhizobium sp. (strain BTAi1 / ATCC BAA-1182)

Sub-pathway: protein N(6)-(lipoyl)lysine from octanoyl-[acyl-carrier-protein]
Step 1 of 2: Octanoyltransferase, gene lipB (BBta_4892), UniProt A5EL70, EC 2.3.1.181
  octanoyl-[ACP] + L-lysyl-[protein] = N(6)-octanoyl-L-lysyl-[protein] + holo-[ACP] + H(+) [RHEA:17665]
  Location: Cytoplasm
  Function: Catalyzes the transfer of endogenously produced octanoic acid from octanoyl-acyl-carrier-protein onto the lipoyl domains of lipoate-dependent enzymes. Lipoyl-ACP can also act as a substrate although octanoyl-ACP is likely to be the physiological substrate.
  Evidence for the pathway: by sequence model
Step 2 of 2: Lipoyl synthase, gene lipA (BBta_3949), UniProt A5EIM5, EC 2.8.1.8
  [[Fe-S] cluster scaffold protein carrying a second [4Fe-4S](2+) cluster] + N(6)-octanoyl-L-lysyl-[protein] + 2 oxidized [2Fe-2S]-[ferredoxin] + 2 S-adenosyl-L-methionine + 4 H(+) = [[Fe-S] cluster scaffold protein] + N(6)-[(R)-dihydrolipoyl]-L-lysyl-[protein] + 4 Fe(3+) + 2 hydrogen sulfide + 2 5'-deoxyadenosine + 2 L-methionine + 2 reduced [2Fe-2S]-[ferredoxin] [RHEA:16585]
  Cofactors: [4Fe-4S] cluster
  Location: Cytoplasm
  Function: Catalyzes the radical-mediated insertion of two sulfur atoms into the C-6 and C-8 positions of the octanoyl moiety bound to the lipoyl domains of lipoate-dependent enzymes, thereby converting the octanoylated domains into lipoylated derivatives.
  Evidence for the pathway: by sequence model

Pathway: protein lipoylation via endogenous pathway (protein modification) in Bradyrhizobium sp. (strain BTAi1 / ATCC BAA-1182).
